EC 3.6.1.1: inorganic diphosphatase (BRENDA) (part 3 of 17)
Reaction: diphosphate + H2O = 2 phosphate

Natural substrates and products (continued):
- diphosphate + H2O -> 2 phosphate (important for energy metabolism, provides energy for biosynthetic reactions); Escherichia coli, Rattus norvegicus, Saccharomyces cerevisiae, Streptococcus mutans, Escherichia coli MRE 600, Leishmania major, Leishmania major 252, Aquifex aeolicus [Zyryanov 2002, Hyytiae 2001, Vainonen 2003, Gomez-Garcia 2004, Hoe 2001, Vainonen 2002]
- diphosphate + H2O -> 2 phosphate (important for energy metabolism, provides energy for biosynthetic reactions, central enzyme of phosphorus metabolism); Saccharomyces cerevisiae [Halonen 2002]
- diphosphate + H2O -> 2 phosphate (in vivo function as an inorganic diphosphatase. Substrate discrimination is based, in part, on active site space restrictions imposed by the cap domain, specifically by residues Tyr76 and Glu47); Bacteroides thetaiotaomicron, Bacteroides thetaiotaomicron ATCC 29148 [Huang 2011]
- diphosphate + H2O -> 2 phosphate (intracellular diphosphate is a by-product of multiple biosynthetic reactions and its hydrolysis by cytosolic iPPase is an important homeostatic mechanism favoring biosynthesis, overview); Rattus norvegicus [Panda 2007a]
- diphosphate + H2O -> 2 phosphate (most specific substrate); Pyrococcus furiosus [Yan 2013]
- diphosphate + H2O -> 2 phosphate (the enzyme is regulated by reversible phosphorylation, another mechanism in regulation of several physiological processes, e.g. self-incompatibility-mediated pollen tube inhibition, overview); Papaver rhoeas [de Graaf 2006]
- diphosphate + H2O -> 2 phosphate (the enzyme plays an essential role in the worms molting and development, and in larval survival in the host, overview); Ascaris suum [Islam 2005]
- diphosphate + H2O -> 2 phosphate (the pyrophosphatase hydrolyzes the major part of diphosphate that is produced in the acetate activation reaction); Methanothrix thermoacetophila, Methanothrix thermoacetophila DSM 6194 [Berger 2012]
- diphosphate + H2O <=> 2 phosphate; Saccharomyces cerevisiae, Escherichia coli, Ethanoligenens harbinense, Desulfitobacterium hafniense, Desulfitobacterium hafniense DSM 10664, Desulfitobacterium hafniense DCB-2, Ethanoligenens harbinense UniProt, Mycobacterium tuberculosis [Welsh 1984, Cooperman 1982, Josse 1971, Baykov 1995, Käpylä 1995, Oksanen 2007, Samygina 2007, Anashkin 2016, Pratt 2015]
- diphosphate + H2O <=> 2 phosphate (the enzyme can also catalyze the reverse reaction of diphosphate synthesis from phosphate, but this activity does not seem physiologically important); Streptococcus gordonii, Bacillus subtilis, Staphylococcus aureus, Clostridium perfringens, Desulfitobacterium hafniense, Streptococcus agalactiae, Papaver rhoeas, Clostridium perfringens type A, Streptococcus gordonii V288, Clostridium perfringens 13 [Baykov 2017]
- diphosphate + H2O => 2 phosphate; Arabidopsis thaliana [Navarro-De la Sancha 2007]
- polyphosphate glass type 15 + H2O -> ?; Rhipicephalus microplus [Cruz 2018]
- triphosphate + H2O -> 3 phosphate; Tribolium castaneum, Rhipicephalus microplus [Mirra 2019, Cruz 2018]

Substrates and products:
- BT2127 substrate specificity profile, overview; Bacteroides thetaiotaomicron, Bacteroides thetaiotaomicron ATCC 29148 [Huang 2011]
- PfPPase is capable of utilizing PPi, polyP3, and ATP as substrates; Plasmodium falciparum [Jamwal 2017]
- a copper(II)-based two-dimensional metal-organic framework with nanosheet structure (CuBDC NS) that possesses peroxidase (POx) mimicking activity is prepared. In the presence of H2O2, the system catalyses the oxidation of terephthalic acid to a blue-fluorescent product (excitation at 315 nm, emission at 425 nm). Diphosphate has a very strong affinity for Cu2+ ion and blocks the POx-mimicking activity of the CuBDC NS. If inorganic diphosphatase is present, the POx mimicking activity is gradually restored because diphosphate is hydrolyzed. Design and evaluation of a method for determination of inorganic pyrophosphatase activity by fluorometry, method, overview; Homo sapiens [Hu 2019]
- active site residues are His9, Arg13, Asp15, Asp77, His99, His100, Asp151, Lys207, Arg297 and Lys298; Streptococcus agalactiae [Rantanen 2007]
- dCTP, ADP, dAMP, phosphoglycolate, phosphoserine, polyphosphate, and 4-nitrophenyl phosphate are no substrates for PPase; Thermococcus onnurineus [Lee 2009a]
- enzyme HvPPA drives thermodynamically unfavorable reactions to completion under conditions of reduced water activity, development of a coupled assay. HvPPA hydrolyzes the PPi by-product generated in 2 M NaCl by UbaA (a salt-loving noncanonical E1 enzyme that adenylates ubiquitin-like proteins in the presence of ATP). Malachite green assay. Significant levels of phosphate are detected when UbaA and HvPPA are coupled with ATP and SAMP1 in the reaction, phosphate is not detected when ATP, UbaA, HvPPA, or SAMP1 are omitted from the adenylation assay, and no or poor amounts of phosphate are generated enzymatically when ATP is replaced by other nucleotides (AMP, ADP, AMP-PNP, CTP, GTP, TTP, and UTP); Haloferax volcanii [McMillan 2016]
- enzyme is specific for diphosphate and does not cleave nucleotide-polyphosphates; Sulfolobus acidocaldarius [Meyer 1995]
- enzyme may be identical with EC 3.1.3.1 or EC 3.1.3.9; Aspergillus oryzae [Gold 1973]
- no activity with PAP, PAPS, 3'-CMP, fructose 1,6-bisphosphate, and D-myo-inositol 1-monophosphate; Thermococcus onnurineus [Lee 2009b]
- no activity with sodium triphosphate, ADP, ATP, and glucose-6-phosphate; Hypophthalmichthys nobilis [Gao 2008]
- no hydrolysis of ATP and traces of activity with tripolyphosphate in the presence of Mg2+; Saccharomyces cerevisiae [Zyryanov 2002]
- no hydrolysis of ATP in the presence of Mg2+; Escherichia coli, Rattus norvegicus, Streptococcus mutans, Escherichia coli MRE 600 [Zyryanov 2002]
- polyphosphates and ATP are not hydrolyzed; Leishmania major, Leishmania major 252 [Gomez-Garcia 2004]
- substrate specificity, overview. The enzyme is highly specific, no or poor activity with ribose-5-phosphate, phospho-L-serine, o-phosphocholine, phosphoenolpyruvate, L-glycerol-3-phosphate, beta-glycerol-phosphate, and phospho-L-tyrosine; Arabidopsis thaliana, Arabidopsis thaliana Col-0 [May 2011]
- the enzyme acts as diphosphate-dependent H+-translocation pump; Vigna radiata [Van 2005]
- the enzyme contains an extra binding site for the substrate magnesium diphosphate or its non-hydrolyzable analogue magnesium methylenediphosphonate, binding of substrate at the effector site of pyrophosphatase increases the rate of its hydrolysis at the active site, overview; Escherichia coli [Sitnik 2007]
- the product of the TM0913 gene, has both nucleoside triphosphate pyrophosphohydrolase and pyrophosphatase activities; Thermotoga maritima, Thermotoga maritima DSM 3109 [Zhang 2003]
- the recombinant enzyme rRmPPase has a greater affinity, higher catalytic efficiency and increased cooperativity for sodium phosphate glass type 15 (polyP15) than for sodium tripolyphosphate (polyP3). Molecular docking study. PolyP3 binds close to the Mg2+ atoms in the catalytic region of the protein, participating in their coordination network, whereas polyP15 interactions involve negatively charged phosphate groups and basic amino acid residues, such as Lys56, Arg58, and Lys193. PolyP15 has a more favourable theoretical binding affinity than polyP3, thus supporting the kinetic data; Rhipicephalus microplus [Cruz 2018]
- triphosphate, ATP, and ADP are poor substrates, AMP, phosphoenolpyruvate, and 4-nitrophenyl phosphate are no substrates; Pyrococcus horikoshii, Pyrococcus horikoshii OT-3 [Jeon 2005]
- usage of the malachite green assay. The location and the conformation of the PPi in all 12 active sites are nearly identical, whereas the location and the occupancy of a Ca2+ at position M1 (most commonly coordinating both Asp57 and Asp89) as well as the conformation of the side chain of Asp89 and, to a lesser extent of Asp57, are somewhat variable among the different active sites, substrate binding structures, detailed overview; Mycobacterium tuberculosis [Pratt 2015]
- 2-phosphorylethanolamine + H2O -> ethanolamine + phosphate (low activity); Arabidopsis thaliana [May 2011]
- 3'-AMP + H2O -> adenosine + phosphate (4% activity compared to diphosphate); Thermococcus onnurineus [Lee 2009b]
- 4-nitrophenyl phosphate + H2O -> 4-nitrophenol + phosphate (low activity); Arabidopsis thaliana, Arabidopsis thaliana Col-0 [May 2011]
- ADP + H2O -> ?; Pyrococcus furiosus, Pyrococcus furiosus ATCC 43587 [Yan 2013]
- ADP + H2O -> ? (18% relative activity compared to diphosphate); Kitasatospora aureofaciens, Kitasatospora aureofaciens RIA 57, Kitasatospora aureofaciens RIA57 [Curdova 1982]
- ADP + H2O -> ? (2.6% relative activity compared to diphosphate); Acidithiobacillus thiooxidans [Tominaga 1977]
- ADP + H2O -> ? (2.7% relative activity compared to diphosphate); Rhodospirillum rubrum, Rhodospirillum rubrum G-9 [Rao 1978]
- ADP + H2O -> ? (hydrolyzed at 36.2% of the rate compared to diphosphate); Sulfolobus acidocaldarius, Sulfolobus acidocaldarius 7 [Amano 1993]
- ADP + H2O -> ? + phosphate (3-6% of the activity with diphosphate); Sulfolobus acidocaldarius [Hansen 1999]
- ADP + H2O -> AMP + phosphate (5% activity compared to diphosphate); Thermococcus onnurineus [Lee 2009b]
- AMP + H2O -> ? (3.6% relative activity compared to diphosphate); Kitasatospora aureofaciens [Curdova 1982]
- ATP + H2O -> ?; Pyrococcus furiosus, Pyrococcus furiosus ATCC 43587, Plasmodium falciparum [Yan 2013, Jamwal 2017]
- ATP + H2O -> ? (1.3% relative activity compared to diphosphate); Rhodospirillum rubrum, Rhodospirillum rubrum G-9 [Rao 1978]
- ATP + H2O -> ? (3% relative activity compared to diphosphate); Capsicum annuum [Mortain-Bertrand 1992]
- ATP + H2O -> ? (4.2% relative activity compared to diphosphate); Acidithiobacillus thiooxidans [Tominaga 1977]
- ATP + H2O -> ? (7.8% relative activity compared to diphosphate); Kitasatospora aureofaciens, Kitasatospora aureofaciens RIA 57, Kitasatospora aureofaciens RIA57 [Curdova 1982]
- ATP + H2O -> ? (hydrolysis only with Zn2+ or Mn2+ as cofactors); Saccharomyces cerevisiae [Cooperman 1982]
- ATP + H2O -> ? (hydrolyzed at 19.4% of the rate compared to diphosphate); Sulfolobus acidocaldarius, Sulfolobus acidocaldarius 7 [Amano 1993]
- ATP + H2O -> ? (reaction only in the presence of Mn2+); Escherichia coli, Rattus norvegicus, Escherichia coli MRE 600 [Zyryanov 2002]
- ATP + H2O -> ? (reaction only in the presence of Mn2+ or Zn2+); Saccharomyces cerevisiae [Zyryanov 2002]
- ATP + H2O -> ? + phosphate (3-6% of the activity with diphosphate); Sulfolobus acidocaldarius [Hansen 1999]
- ATP + H2O -> ADP + phosphate (1% activity compared to diphosphate); Thermococcus onnurineus [Lee 2009a]
- ATP + H2O -> ADP + phosphate (4% activity compared to diphosphate); Thermococcus onnurineus [Lee 2009b]
- CDP + H2O -> ?; Pyrococcus furiosus, Pyrococcus furiosus ATCC 43587 [Yan 2013]
- CTP + H2O -> ?; Pyrococcus furiosus, Pyrococcus furiosus ATCC 43587 [Yan 2013]
- cyclic tripolyphosphate + H2O -> ? (hydrolyzed at 32.3% of the rate compared to diphosphate); Sulfolobus acidocaldarius, Sulfolobus acidocaldarius 7 [Amano 1993]
- D-fructose-6-phosphate + H2O -> D-fructose + phosphate (13% relative activity compared to diphosphate); Kitasatospora aureofaciens [Curdova 1982]
- D-glucose-1-phosphate + H2O -> D-glucose + phosphate (15% relative activity compared to diphosphate); Kitasatospora aureofaciens [Curdova 1982]
- D-glucose-1-phosphate + H2O -> D-glucose + phosphate (very weak substrate compared to diphosphate); Sorghum bicolor [Krishnan 1988]
- D-glucose-6-phosphate + H2O -> D-glucose + phosphate (low activity); Arabidopsis thaliana [May 2011]
- dATP + H2O -> dADP + phosphate (7% activity compared to diphosphate); Thermococcus onnurineus [Lee 2009a]
- diphosphate + H2O -> 2 phosphate; Solanum tuberosum, Sulfolobus acidocaldarius, Sulfolobus acidocaldarius 7, Escherichia coli, Rattus norvegicus, Saccharomyces cerevisiae, Streptococcus mutans, Escherichia coli MRE 600, Leishmania major, Leishmania major 252, Aquifex aeolicus, Ascaris suum, Sulfolobus acidocaldarius DSM 639, Homo sapiens, Blastochloris viridis, Synechocystis sp., Anabaena sp., Pseudanabaena sp., Caenorhabditis elegans, Papaver rhoeas, Sulfurisphaera tokodaii, Sulfurisphaera tokodaii 7, Methanothrix thermoacetophila, Methanothrix thermoacetophila DSM 6194, Thermotoga maritima, Thermotoga maritima DSM 3109 [Du Jardin 1995, Wakagi 1992, Zyryanov 2002, Hyytiae 2001, Vainonen 2003, Gomez-Garcia 2004, Hoe 2001, Vainonen 2002, Islam 2005, Meyer 1995, Hansen 1999, Schaefer 1996, Meyer 1992, Koike 2006, Panda 2007a, Gomez-Garcia 2007, Ko 2007, de Graaf 2006, Manabe 2011, Berger 2012, Belogurov 2005, Zhang 2003]
- diphosphate + H2O -> 2 phosphate (AtPPsPase1 catalyzes the specific cleavage); Arabidopsis thaliana, Arabidopsis thaliana Col-0 [May 2011]
- diphosphate + H2O -> 2 phosphate (Lys112 is supposed to play a key role in forming contacts with the phosphate groups of the three studied effectors, overview); Escherichia coli [Rodina 2007a]
- diphosphate + H2O -> 2 phosphate (MgPPi); Escherichia coli [Vainonen 2005]
- diphosphate + H2O -> 2 phosphate (as far as the release of phosphate, is concerned, diphosphate, is the best substrate); Sulfolobus acidocaldarius, Sulfolobus acidocaldarius 7 [Amano 1993]
- diphosphate + H2O -> 2 phosphate (development and evaluation of a phosphate-based colorimetric assay to measure progress of PCR using the PPase-coupled enzyme assay, overview); Pyrococcus horikoshii, Pyrococcus horikoshii DSM 12428 [Park 2010]
- diphosphate + H2O -> 2 phosphate (diphosphate binding does not cause a significant conformational change in the diphosphate-PPase complex, structure, overview); Helicobacter pylori [Chao 2006]
- diphosphate + H2O -> 2 phosphate (diphosphate in form of Ca-diphosphate); Rhodopseudomonas palustris [Schwarm 1986]
- diphosphate + H2O -> 2 phosphate (diphosphate in form of Co-diphosphate); Rhodopseudomonas palustris [Schwarm 1986]
- diphosphate + H2O -> 2 phosphate (diphosphate in form of Mg-diphosphate); Rhodopseudomonas palustris, Streptococcus salivarius, Helicobacter pylori, Helicobacter pylori 8823, Escherichia coli [Schwarm 1986, Khandelwal 1981, Oliva 2000, Baykov 1999, Baykov 1995]
- diphosphate + H2O -> 2 phosphate (diphosphate in form of Mn-diphosphate); Rhodopseudomonas palustris [Schwarm 1986]
- diphosphate + H2O -> 2 phosphate (high activity with magnesium diphosphate, low activity with lanthanum diphosphate); Escherichia coli [Sitnik 2007]
- diphosphate + H2O -> 2 phosphate (high specificity); Sorghum bicolor, Methanocaldococcus jannaschii, Helicobacter pylori, Helicobacter pylori 8823, Bacillus subtilis, Spinacia oleracea, Dunaliella salina, Saccharum officinarum, Methanothermobacter thermautotrophicus, Methanothermobacter thermautotrophicus H, Sulfolobus acidocaldarius, Sulfolobus acidocaldarius 7 [Krishnan 1988, Kuhn 2000, Oliva 2000, Kuhn 1998, Jiang 1997, Mortain-Bertrand 1996, Pwee 1995, van Alebeek 1994, Wakagi 1992]
- diphosphate + H2O -> 2 phosphate (no other substrates); Geobacillus stearothermophilus [Hachimori 1975]
- diphosphate + H2O -> 2 phosphate (no significant proton-translocation activity can be assayed in the total membrane fractions of pTVP-transformed yeast cells. This is probably due to the fact that the activity of the hyperthermophilic enzyme is negligible below 50-55°C. Above 50°C the high passive conductance of yeast membranes to protons makes it impossible to establish a reasonable pH gradient as demonstrated with V-PPases that hydrolyze PPi at these temperatures); Thermotoga maritima, Thermotoga maritima DSM 3109 [Perez-Castineira 2001]
- diphosphate + H2O -> 2 phosphate (pronounced specificity for diphosphate); Thermoplasma acidophilum [Richter 1992a]
- diphosphate + H2O -> 2 phosphate (reaction may be reversed by coupling to glucose-6-phosphate to 6-phospho-gluconate); Escherichia coli [Josse 1971]
- diphosphate + H2O -> 2 phosphate (residues Arg43, Lys148, and Lys115 are involved in binding of diphosphate); Escherichia coli [Rodina 2007b]
- diphosphate + H2O -> 2 phosphate (specific for); Pyrococcus horikoshii, Pyrococcus horikoshii OT-3 [Jeon 2005]
- diphosphate + H2O -> 2 phosphate (structure-function analysis, overview. BT2127 conserves the His23-Lys79 diad, and in both the cap-open and -closed conformations, the Asp13 side chain is in the same conformation, engaged in a hydrogen bond with linker residue Ser15); Bacteroides thetaiotaomicron, Bacteroides thetaiotaomicron ATCC 29148 [Huang 2011]
- diphosphate + H2O -> 2 phosphate (the enzyme is very specific for diphosphate as substrate, substrate specificity, overview); Gossypium hirsutum [Beknazarov 2007]
- diphosphate + H2O -> 2 phosphate (the enzyme shows high specificity for diphosphate but low reactivity to sodium tripolyphosphate and sodium tetrapolyphosphate. ADP and ATP can not serve as substrates); Pyrococcus horikoshii, Pyrococcus horikoshii DSM 12428 [Lu 2014]
- diphosphate + H2O -> phosphate + phosphate; Saccharomyces cerevisiae, Trypanosoma cruzi, Trypanosoma cruzi Y, Vibrio cholerae serotype O1, Mycoplasma suis, Thermus thermophilus, Thermus thermophilus HB8 / ATCC 27634 / DSM 579 [Drake 2010, Rodina 2009, Hoelzle 2010, Mu 2009]
- diphosphate + H2O -> phosphate + phosphate (100% activity); Thermococcus onnurineus [Lee 2009a, Lee 2009b]
- diphosphate + H2O <=> 2 phosphate; Saccharomyces cerevisiae, Escherichia coli, Streptococcus gordonii, Bacillus subtilis, Staphylococcus aureus, Clostridium perfringens, Desulfitobacterium hafniense, Streptococcus agalactiae, Papaver rhoeas, Clostridium perfringens type A, Streptococcus gordonii V288, Clostridium perfringens 13 [Halonen 2002, Yang 2009, Baykov 2017]
- diphosphate + H2O <=> 2 phosphate (high specificity with Mg2+ as cofactor); Saccharomyces cerevisiae [Cooperman 1982]
- diphosphate + H2O <=> 2 phosphate (reaction may be reversed by coupling to glucose-6-phosphate to 6-phospho-gluconate); Escherichia coli [Josse 1971]
- diphosphate + H2O <=> 2 phosphate (the rate-determining step for the forward reaction with Mg2+ is hydrolysis of PPi, the wild-type active site shows a closed comformation with one of the two product phosphates already dissociated, active site residues Tyr93 and Asp115 are important, six-state catalytic mechanism, overview; product: in the reverse, net synthesis direction, the rate-determining step is not the condensation of the two phosphate ions but the previous step, which involves isomerization of the enzyme); Saccharomyces cerevisiae [Oksanen 2007]
- diphosphate + H2O <=> 2 phosphate (the rate-limiting step of Mn2+-supported hydrolysis of the phosphoanhydride bond is followed by a fast release of the leaving phosphate from the P1 site, overview; product: Mg- or Mn-bound substrate for the synthesis reaction); Escherichia coli [Samygina 2007]
- diphosphates + H2O -> ? (hydrolysis of organic diphosphates in the presence of Zn2+); Saccharomyces cerevisiae [Butler 1971]
- GDP + H2O -> ?; Pyrococcus furiosus [Yan 2013]

References:
[Gold 1973] Gold, E.W.; Veitch, F.P. Studies on a pyrophosphatase and glucose-6-phosphatase from Aspergillus oryzae (1973), Biochim. Biophys. Acta, 327, 166-175.
[Krishnan 1988] Krishnan, V.A.; Gnanam, A. Properties and regulation of Mg2+-dependent chloroplast inorganic pyrophosphatase from Sorghum vulgare leaves (1988), Arch. Biochem. Biophys., 260, 277-284.
[Schwarm 1986] Schwarm, H.M.; Vigenschow, H.; Knobloch, K. Purification and properties of a soluble inorganic pyrophosphatase from Rhodopseudomonas palustris (1986), Biol. Chem. Hoppe-Seyler, 367, 119-126.
[Welsh 1984] Welsh, K.M.; Cooperman, B.S. Yeast inorganic pyrophosphatase. A model for active-site structure based on 113Cd2+ and 31P NMR studies (1984), Biochemistry, 23, 4947-4955.
[Cooperman 1982] Cooperman, B.S. The mechanism of action of yeast inorganic pyrophosphatase (1982), Methods Enzymol., 87, 526-548.
[Curdova 1982] Curdova, E.; Jechova, V.; Hostalek, Z. Properties of apyrase and inorganic pyrophosphatase in Streptomyces aureofaciens (1982), Folia Microbiol. (Praha), 27, 159-166.
[Khandelwal 1981] Khandelwal, R.L.; Hamilton, I.R. Inorganic pyrophosphatase activity in oral Streptococci: purification and properties of the enzyme from Streptococcus salivarius (1981), Can. J. Biochem., 60, 452-462.
[Rao 1978] Rao, P.V.; Keister, D.L. Energy-liked reactions in photosynthetic bacteria. X. Solubilization of the membrane-bound energy-linked inorganic pyrophosphatase of Rhodospirillum rubrum (1978), Biochem. Biophys. Res. Commun., 84, 465-473.
[Tominaga 1977] Tominaga, N.; Mori, T. Purification and characterization of inorganic pyrophosphatase from Thiobacillus thiooxidans (1977), J. Biochem., 81, 477-483.
[Hachimori 1975] Hachimori, A.; Takeda, A.; Kaibuchi, M.; Ohkawara, N.; Samejima, T. Purification and characterization of inorganic pyrophosphatase from Bacillus stearothermophilus (1975), J. Biochem., 77, 1177-1183.
[Josse 1971] Josse, J.; Wong, S.C.K. Inorganic Pyrophosphatase of Escherichia coli (1971), The Enzymes, 3rd Ed. (Boyer, P. D. , ed. ), 4, 499-527.
[Butler 1971] Butler, L.G. Yeast and other inorganic pyrophosphatases (1971), The Enzymes, 3rd Ed. (Boyer, P. D. , ed. ), 4, 529-541.
[Kuhn 2000] Kuhn, N.J.; Wadeson, A.; Ward, S.; Young, T.W. Methanococcus jannaschii ORF mj0608 codes for a class C inorganic pyrophosphatase protected by Co2+ or Mn2+ ions against fluoride inhibition (2000), Arch. Biochem. Biophys., 379, 292-298.
[Oliva 2000] Oliva, G.; Romero, I.; Ayala, G.; Barrios-Jacobo, I.; Celis, H. Characterization of the inorganic pyrophosphatase from the pathogenic bacterium Heliobacter pylori (2000), Arch. Microbiol., 174, 104-110.
[Baykov 1999] Baykov, A.A.; Hyytiไ, T.; Turkina, M.V.; Efimova, I.S.; Kasho, V.N.; Goldman, A.; Cooperman, B.S.; Lahti, R. Functional characterization of Escherichia coli inorganic pyrophosphatase in zwitterionic buffers (1999), Eur. J. Biochem., 260, 308-317.
[Kuhn 1998] Kuhn, N.J.; Ward, S. Purification, properties, and multiple forma of a manganese-activated inorganic pyrophosphatase from Bacillus subtilis (1998), Arch. Biochem. Biophys., 354, 47-56.
[Baykov 1995] Baykov, A.A.; Dudarenkov, V.Y.; Käpylä, J.; Salminen, T.; Hyytiä, T.; Kasho, V.N.; Husgafvel, S.; Cooperman, B.S.; Goldman, A.; Lahti, R. Dissociation of hexameric Escherichia coli inorganic pyrophosphatase into trimers on His-136 -> Gln or His-140 -> substitution and its effect on enzyme catalytic activities (1995), J. Biol. Chem., 270, 30804-30812.
[Jiang 1997] Jiang, S.S.; Fan, L.L.; Yang, S.J.; Kuo, S.Y.; Pan, R.L. Purification and characterization of thylakoid membrane-bound inorganic pyrophosphatase from Spinacia oleracea L. (1997), Arch. Biochem. Biophys., 346, 105-112.
[Mortain-Bertrand 1996] Mortain-Bertrand, A.; Amrani, A.; Davail, S.; Rey, P.; Suire, C.; Lamant, A. Purification and characterization of the plastidial inorganic pyrophosphatase from Dunaliella salina (1996), Plant Physiol. Biochem., 34, 343-352.
[Käpylä 1995] Käpylä, J; Hyytiä, T.; Lahti, R.; Goldman, A.; Baykov, A.A.; Cooperman, B.S. Effect of D97E substitution on the kinetic and thermodynamic properties of Escherichia coli inorganic pyrophosphatase (1995), Biochemistry, 34, 792-800.
[Du Jardin 1995] Du Jardin, P.; Rojas-Beltran, J.; Gebhardt, C.; Brasseur, R. Molecular cloning and characterization of a soluble inorganic pyrophosphatase in potato (1995), Plant Physiol., 109, 853-860.
[Pwee 1995] Pwee, K.H.; Ho, K.K. Identification and characterization of two isoforms of soluble alkaline inorganic pyrophosphatase from sugar cane leaves (1995), Plant Physiol. Biochem., 33, 39-46.
[van Alebeek 1994] van Alebeek, G.J.W.; Keltjens, J.T.; van der Drift, C. Purification and characterization of inorganic pyrophosphatase from Methanobacterium thermoautotrophicum (strain H) (1994), Biochim. Biophys. Acta, 1206, 231-239.
[Mortain-Bertrand 1992] Mortain-Bertrand, A.; Uteau, F.; Enault, N.; d¦Harlingue, A.; Schaeffer, J.; Lamant, A. Characterization of alkaline inorganic pyrophosphatase from Capsicum annuum chromoplasts (1992), Plant Physiol. Biochem., 30, 779-788.
[Wakagi 1992] Wakagi, T.; Lee, C.H.; Oshima, T. An extemely stable inorganic pyrophosphatase purified from the cytosol of a thermoacidophilic archaebacterium, Sulfolobus acidcaldarius strain 7 (1992), Biochim. Biophys. Acta, 1120, 289-296.
[Zyryanov 2002] Zyryanov, A.B.; Shestakov, A.S.; Lahti, R.; Baykov, A.A. Mechanism by which metal cofactors control substrate specificity in pyrophosphatase (2002), Biochem. J., 367, 901-906.
[Hyytiae 2001] Hyytiae, T.; Halonen, P.; Salminen, A.; Goldman, A.; Lahti, R.; Cooperman, B.S. Ligand binding sites in Escherichia coli inorganic pyrophosphatase: Effects of active site mutations (2001), Biochemistry, 40, 4645-4653.
[Halonen 2002] Halonen, P.; Baykov, A.A.; Goldman, A.; Lahti, R.; Cooperman, B.S. Single-turnover kinetics of Saccharomyces cerevisiae inorganic pyrophosphatase (2002), Biochemistry, 41, 12025-12031.
[Vainonen 2003] Vainonen, Y.P.; Vorobyeva, N.N.; Kurilova, S.A.; Nazarova, T.I.; Rodina, E.V.; Avaeva, S.M. Active dimeric form of inorganic pyrophosphatase from Escherichia coli (2003), Biochemistry, 68, 1195-1199.
[Gomez-Garcia 2004] Gomez-Garcia, M.R.; Ruiz-Perez, L.M.; Gonzalez-Pacanowska, D.; Serrano, A. A novel calcium-dependent soluble inorganic pyrophosphatase from the trypanosomatid Leishmania major (2004), FEBS Lett., 560, 158-166.
[Hoe 2001] Hoe, H.S.; Kim, H.K.; Kwon, S.T. Expression in Escherichia coli of the thermostable inorganic pyrophosphatase from the Aquifex aeolicus and purification and characterization of the recombinant enzyme (2001), Protein Expr. Purif., 23, 242-248.
[Vainonen 2002] Vainonen, Y.P.; Kurilova, S.A.; Avaeva, S.M. Hexameric, trimeric, dimeric, and monomeric forms of inorganic pyrophosphatase from Escherichia coli (2002), Russ. J. Bioorg. Chem., 28, 385-391.
[Jeon 2005] Jeon, S.J.; Ishikawa, K. Characterization of the family I inorganic pyrophosphatase from Pyrococcus horikoshii OT3 (2005), Archaea, 1, 385-389.
[Vainonen 2005] Vainonen, J.P.; Vorobyeva, N.N.; Rodina, E.V.; Nazarova, T.I.; Kurilova, S.A.; Skoblov, J.S.; Avaeva, S.M. Metal-free PPi activates hydrolysis of MgPPi by an Escherichia coli inorganic pyrophosphatase (2005), Biochemistry (Moscow), 70, 69-78.
[Van 2005] Van, R.C.; Pan, Y.J.; Hsu, S.H.; Huang, Y.T.; Hsiao, Y.Y.; Pan, R.L. Role of transmembrane segment 5 of the plant vacuolar H+-pyrophosphatase (2005), Biochim. Biophys. Acta, 1709, 84-94.
[Islam 2005] Islam, M.K.; Miyoshi, T.; Yamada, M.; Tsuji, N. Pyrophosphatase of the roundworm Ascaris suum plays an essential role in the worms molting and development (2005), Infect. Immun., 73, 1995-2004.
[Meyer 1995] Meyer, W.; Moll, R.; Kath, T.; Schäfer, G. Purification, cloning, and sequencing of archaebacterial pyrophosphatase from the extreme thermoacidophile Sulfolobus acidocaldarius (1995), Arch. Biochem. Biophys., 319, 149-156.
[Hansen 1999] Hansen, T.; Urbanke, C.; Leppänen, V.M.; Goldman, A.; Brandenburg, K.; Schäfer, G. The extreme thermostable pyrophosphatase from Sulfolobus acidocaldarius: enzymatic and comparative biophysical characterization (1999), Arch. Biochem. Biophys., 363, 135-147.
[Schaefer 1996] Schaefer, T.; Boenisch, H.; Kardinahl, S.; Schmidt, C.; Schaefer, G. Three extremely thermostable proteins from Sulfolobuc and a reappraisal of the 'traffic rules' (1996), Biol. Chem., 377, 505-512.
[Meyer 1992] Meyer, W.; Schäfer, G. Characterization and purification of a membrane-bound archaebacterial pyrophosphatase from Sulfolobus acidocaldarius (1992), Eur. J. Biochem., 207, 741-746.
[Rantanen 2007] Rantanen, M.K.; Lehtioe, L.; Rajagopal, L.; Rubens, C.E.; Goldman, A. Structure of the Streptococcus agalactiae family II inorganic pyrophosphatase at 2.80 A resolution (2007), Acta Crystallogr. Sect. D, 63, 738-743.
[Beknazarov 2007] Beknazarov, B.O.; Valikhanov, M.N. Properties of cotton inorganic pyrophosphatase (2007), Appl. Biochem. Microbiol., 43, 153-158.
[Koike 2006] Koike, E.; Toda, S.; Yokoi, F.; Izuhara, K.; Koike, N.; Itoh, K.; Miyazaki, K.; Sugihara, H. Expression of new human inorganic pyrophosphatase in thyroid diseases: its intimate association with hyperthyroidism (2006), Biochem. Biophys. Res. Commun., 341, 691-696.
[Oksanen 2007] Oksanen, E.; Ahonen, A.K.; Tuominen, H.; Tuominen, V.; Lahti, R.; Goldman, A.; Heikinheimo, P. A complete structural description of the catalytic cycle of yeast pyrophosphatase (2007), Biochemistry, 46, 1228-1239.
[Rodina 2007a] Rodina, E.V.; Vorobyeva, N.N.; Kurilova, S.A.; Sitnik, T.S.; Nazarova, T.I. ATP as effector of inorganic pyrophosphatase of Escherichia coli. The role of residue Lys112 in binding effectors (2007), Biochemistry (Moscow), 72, 100-108.
[Sitnik 2007] Sitnik, T.S.; Avaeva, S.M. Binding of substrate at the effector site of pyrophosphatase increases the rate of its hydrolysis at the active site (2007), Biochemistry (Moscow), 72, 68-76.
[Rodina 2007b] Rodina, E.V.; Vorobyeva, N.N.; Kurilova, S.A.; Belenikin, M.S.; Fedorova, N.V.; Nazarova, T.I. ATP as effector of inorganic pyrophosphatase of Escherichia coli. Identification of the binding site for ATP (2007), Biochemistry (Moscow), 72, 93-99.
[Panda 2007a] Panda, H.; Pandey, R.S.; Debata, P.R.; Supakar, P.C. Age-dependent differential expression and activity of rat liver cytosolic inorganic pyrophosphatase gene (2007), Biogerontology, 8, 517-525.
[Gomez-Garcia 2007] Gomez-Garcia, M.R.; Losada, M.; Serrano, A. Comparative biochemical and functional studies of family I soluble inorganic pyrophosphatases from photosynthetic bacteria (2007), FEBS J., 274, 3948-3959.
[Ko 2007] Ko, K.M.; Lee, W.; Yu, J.R.; Ahnn, J. PYP-1, inorganic pyrophosphatase, is required for larval development and intestinal function in C. elegans (2007), FEBS Lett., 581, 5445-5453.
[Samygina 2007] Samygina, V.R.; Moiseev, V.M.; Rodina, E.V.; Vorobyeva, N.N.; Popov, A.N.; Kurilova, S.A.; Nazarova, T.I.; Avaeva, S.M.; Bartunik, H.D. Reversible inhibition of Escherichia coli inorganic pyrophosphatase by fluoride: trapped catalytic intermediates in cryo-crystallographic studies (2007), J. Mol. Biol., 366, 1305-1317.
[Gao 2008] Gao, R.; Xue, C.; Yuan, L.; Zhang, J.; Li, Z.; Xue, Y.; Feng, H. Purification and characterization of pyrophosphatase from bighead carp (Aristichthys nobilis) (2008), Lebensm. Wiss. Technol., 41, 254-261.
[de Graaf 2006] de Graaf, B.H.; Rudd, J.J.; Wheeler, M.J.; Perry, R.M.; Bell, E.M.; Osman, K.; Franklin, F.C.; Franklin-Tong, V.E. Self-incompatibility in Papaver targets soluble inorganic pyrophosphatases in pollen (2006), Nature, 444, 490-493.
[Navarro-De la Sancha 2007] Navarro-De la Sancha, E.; Coello-Coutino, M.P.; Valencia-Turcotte, L.G.; Hernandez-Dominguez, E.E.; Trejo-Yepes, G.; Rodriguez-Sotres, R. Characterization of two soluble inorganic pyrophosphatases from Arabidopsis thaliana (2007), Plant Sci., 172, 796-807.
[Chao 2006] Chao, T.; Huang, H.; Tsai, J.; Huang, C.; Sun, Y. Kinetic and structural properties of inorganic pyrophosphatase from the pathogenic bacterium Helicobacter pylori (2006), Proteins, 65, 670-680.
[Yang 2009] Yang, L.; Liao, R.Z.; Yu, J.G.; Liu, R.Z. DFT study on the mechanism of Escherichia coli inorganic pyrophosphatase (2009), J. Phys. Chem. B, 113, 6505-6510.
[Drake 2010] Drake, R.; Serrano, A.; Perez-Castineira, J.R. N-Terminal chimaeras with signal sequences enhance the functional expression and alter the subcellular localization of heterologous membrane-bound inorganic pyrophosphatases in yeast (2010), Biochem. J., 426, 147-157.
[Rodina 2009] Rodina, E.V.; Samygina, V.R.; Vorobyeva, N.N.; Sitnik, T.S.; Kurilova, S.A.; Nazarova, T.I. Structural and kinetic features of family I inorganic pyrophosphatase from Vibrio cholerae (2009), Biochemistry (Moscow), 74, 734-742.
[Hoelzle 2010] Hoelzle, K.; Peter, S.; Sidler, M.; Kramer, M.M.; Wittenbrink, M.M.; Felder, K.M.; Hoelzle, L.E. Inorganic pyrophosphatase in uncultivable hemotrophic mycoplasmas: identification and properties of the enzyme from Mycoplasma suis (2010), BMC Microbiol., 10, 194.
[Lee 2009a] Lee, H.S.; Cho, Y.; Kim, Y.J.; Lho, T.O.; Cha, S.S.; Lee, J.H.; Kang, S.G. A novel inorganic pyrophosphatase in Thermococcus onnurineus NA1 (2009), FEMS Microbiol. Lett., 300, 68-74.
[Mu 2009] Mu, H.; Zhou, S.M.; Xia, Y.; Zou, H.; Meng, F.; Yan, Y.B. Inactivation and unfolding of the hyperthermophilic inorganic pyrophosphatase from Thermus thermophilus by sodium dodecyl sulfate (2009), Int. J. Mol. Sci., 10, 2849-2859.
[Lee 2009b] Lee, H.S.; Kim, Y.J.; Lee, J.H.; Kang, S.G. Identification and characterization of inorganic pyrophosphatase and PAP phosphatase from Thermococcus onnurineus NA1 (2009), J. Bacteriol., 191, 3415-3419.
[Park 2010] Park, S.; Lee, B.; Park, K.; Chong, Y.; Yoon, M.; Jeon, S.; Kim, D. Facilitation of polymerase chain reaction with thermostable inorganic pyrophosphatase from hyperthermophilic archaeon Pyrococcus horikoshii (2010), Appl. Microbiol. Biotechnol., 85, 807-812.
[Huang 2011] Huang, H.; Patskovsky, Y.; Toro, R.; Farelli, J.D.; Pandya, C.; Almo, S.C.; Allen, K.N.; Dunaway-Mariano, D. Divergence of structure and function in the haloacid dehalogenase enzyme superfamily: Bacteroides thetaiotaomicron BT2127 is an inorganic pyrophosphatase (2011), Biochemistry, 50, 8937-8949.
[May 2011] May, A.; Berger, S.; Hertel, T.; Koeck, M. The Arabidopsis thaliana phosphate starvation responsive gene AtPPsPase1 encodes a novel type of inorganic pyrophosphatase (2011), Biochim. Biophys. Acta, 1810, 178-185.
[Amano 1993] Amano, T.; Wakagi, T.; Oshima, T. An ecto-enzyme from Sulfolobus acidocaldarius strain 7 which catalyzes hydrolysis of inorganic pyrophosphate, ATP, and ADP: purification and characterization (1993), J. Biochem., 114, 329-333.
[Manabe 2011] Manabe, F.; Shoun, H.; Wakagi, T. Conserved residues in membrane-bound acid pyrophosphatase from Sulfolobus tokodaii, a thermoacidophilic archaeon (2011), Extremophiles, 15, 359-364.
[Berger 2012] Berger, S.; Welte, C.; Deppenmeier, U. Acetate activation in Methanosaeta thermophila: characterization of the key enzymes pyrophosphatase and acetyl-CoA synthetase (2012), Archaea, 2012, 315153.
[Richter 1992a] Richter, O.M.; Schäfer, G. Purification and enzymic characterization of the cytoplasmic pyrophosphatase from the thermoacidophilic archaebacterium Thermoplasma acidophilum (1992), Eur. J. Biochem., 209, 343-349.
[Lu 2014] Lu, D.; Xie, G.; Gao, R. Cloning, purification, and characterization of inorganic pyrophosphatase from the hyperthermophilic archaea Pyrococcus horikoshii (2014), Protein Expr. Purif., 99, 94-98.
[Yan 2013] Yan, X.; Dong, Q.; Zheng, M.; Yang, Z. Characterization of a family I-liked alkaline-resistant inorganic pyrophosphatase from the hyperthermophilic archaeon Pyrococcus furiosus for rapid determination of sugar nucleotidyltransferase at high temperature (2013), J. Mol. Catal. B, 98, 15-20.
[Belogurov 2005] Belogurov, G.; Malinen, A.; Turkina, M.; Jalonen, U.; Rytkönen, K.; Baykov, A.; Lahti, R. Membrane-bound pyrophosphatase of Thermotoga maritima requires sodium for activity (2005), Biochemistry, 44, 2088-2096 .
[Perez-Castineira 2001] Perez-Castineira, J.; Lopez-Marques, R.; Losada, M.; Serrano, A. A thermostable K+-stimulated vacuolar-type pyrophosphatase from the hyperthermophilic bacterium Thermotoga maritima (2001), FEBS Lett., 496, 6-11 .
[Zhang 2003] Zhang, J.; Zhang, Y.; Inouye, M. Thermotoga maritima MazG protein has both nucleoside triphosphate pyrophosphohydrolase and pyrophosphatase activities (2003), J. Biol. Chem., 278, 21408-21414 .
[McMillan 2016] McMillan, L.J.; Hepowit, N.L.; Maupin-Furlow, J.A. Archaeal inorganic pyrophosphatase displays robust activity under high-salt conditions and in organic solvents (2016), Appl. Environ. Microbiol., 82, 538-548 .
[Mirra 2019] Mirra, B.; Carvalho, K.; Curitiba, B.; Ribeiro, L.; Moraes, J.; da Silva, J.R.; Costa, E.P.; da Fonseca, R.N.; Campos, E. Inorganic pyrophosphatase from the red flour beetle (Tribolium castaneum) modulates mitochondrial polyphosphate metabolism (2019), Arch. Insect Biochem. Physiol., 102, e21606 .
[Anashkin 2016] Anashkin, V.A.; Salminen, A.; Vorobjeva, N.N.; Lahti, R.; Baykov, A.A. An asparagine residue mediates intramolecular communication in nucleotide-regulated pyrophosphatase (2016), Biochem. J., 473, 2097-2107 .
[Baykov 2017] Baykov, A.A.; Anashkin, V.A.; Salminen, A.; Lahti, R. Inorganic pyrophosphatases of family II - two decades after their discovery (2017), FEBS Lett., 591, 3225-3234 .
[Cruz 2018] Cruz, C.S.; Costa, E.P.; Machado, J.A.; Silva, J.N.; Romeiro, N.C.; Moraes, J.; Silva, J.R.; Fonseca, R.N.; Vaz, I.S.; Logullo, C.; Campos, E. A soluble inorganic pyrophosphatase from the cattle tick Rhipicephalus microplus capable of hydrolysing polyphosphates (2018), Insect Mol. Biol., 27, 260-267 .
[Pratt 2015] Pratt, A.C.; Dewage, S.W.; Pang, A.H.; Biswas, T.; Barnard-Britson, S.; Cisneros, G.A.; Tsodikov, O.V. Structural and computational dissection of the catalytic mechanism of the inorganic pyrophosphatase from Mycobacterium tuberculosis (2015), J. Struct. Biol., 192, 76-87 .
[Hu 2019] Hu, S.; Zhu, L.; Lam, C.W.; Guo, L.; Lin, Z.; Qiu, B.; Wong, K.Y.; Chen, G.; Liu, Z. Fluorometric determination of the activity of inorganic pyrophosphatase and its inhibitors by exploiting the peroxidase mimicking properties of a two-dimensional metal organic framework (2019), Mikrochim. Acta, 186, 190 .
[Jamwal 2017] Jamwal, A.; Yogavel, M.; Abdin, M.Z.; Jain, S.K.; Sharma, A. Structural and biochemical characterization of apicomplexan inorganic pyrophosphatases (2017), Sci. Rep., 7, 5255 .